Pathway figure: Schematic outlining the relationships between cellular metabolic pathways and the mitochondria
Paper: The Interplay between Dysregulated Metabolism and Epigenetics in Cancer. Mahmoud Adel Bassal, et al. Biomolecules. 2023 Jun;13(6). PMC10296273, F6
Candidate Homo sapiens genes, from OCR of the figure and alias matching: GBA1, GBA1LP, GBA3, DECR1, PAEP, PREP, PTPN22, WDTC1, ATP8A2, SLC2A1, PYCR1

Caption: Schematic outlining the relationships between cellular metabolic pathways and the mitochondria. Although separate, each metabolic pathway within the cell feeds back into the mitochondria by producing metabolites required for ATP production. Deficiency/damage/inhibition to any of metabolic pathway can result in metabolic deficiency, potentially triggering an RTG response. Legend: G6P—glucose-6-phosphate; F6P—fructose-6-phosphate; 3PG—glycerate-3-phosphate; PEP—phosphoenolpyruvate; ACoA—acetyl coenzyme A; α-KG—α-ketoglutarate; PPP—pentose phosphate pathway; P5C—1-pyrroline-5-carboxylate; TCA—tricarboxylic acid; ROS—reactive oxygen species and conditions [240]. Mitochondrial dysfunction can therefore be a major contributing factor to a varied range of pathologies with potentially serious debilitating and/or life-threatening consequences
